EC 6.4.1.4: methylcrotonoyl-CoA carboxylase

Other names: beta-methylcrotonyl-CoA carboxylase; methylcrotonyl-CoA carboxylase
Class: Ligases (EC 6.-.-.-) > Forming carbon-carbon bonds (EC 6.4.-.-) > Forming carbon-carbon bonds (EC 6.4.1.-)
Reaction catalysed:
- 3-methylbut-2-enoyl-CoA + hydrogencarbonate + ATP = 3-methyl-(2E)-glutaconyl-CoA + ADP + phosphate + H(+)
Rhea reactions: 3-methylbut-2-enoyl-CoA + hydrogencarbonate + ATP = 3-methyl-(2E)-glutaconyl-CoA + ADP + phosphate + H(+) (RHEA:13589)
Cofactors recorded on its proteins: biotin (7), Mn(2+) (4)
Pathways recorded on its proteins:
- Amino-acid degradation; L-leucine degradation; (S)-3-hydroxy-3-methylglutaryl-CoA from 3-isovaleryl-CoA (14)

Swiss-Prot proteins (14 in 9 organisms):
- Arabidopsis thaliana (Mouse-ear cress): MCCA (Q42523), MCCB (Q9LDD8)
- Caenorhabditis elegans: mccc-2 (P34385)
- Dictyostelium discoideum (Social amoeba): mccA (Q54KE6), mccb (Q8T2J9)
- Drosophila melanogaster (Fruit fly): Mccc2 (Q9V9A7)
- Glycine max (Soybean) (Glycine hispida): MCCA (Q42777)
- Homo sapiens (Human): MCCC1 (Q96RQ3), MCCC2 (Q9HCC0)
- Mus musculus (Mouse): Mccc1 (Q99MR8), Mccc2 (Q3ULD5)
- Oryza sativa subsp. japonica (Rice): MCCA (Q2QMG2)
- Rattus norvegicus (Rat): Mccc1 (Q5I0C3), Mccc2 (Q5XIT9)
